# ZGPAT (zinc finger CCCH-type and G-patch domain containing)

Organism: Homo sapiens
Source: CollecTRI
Content: signed transcription factor to target gene interactions collected from curated and text-mined resources

Repressed targets (1):
- EGFR (epidermal growth factor receptor): ExTRI, GEREDB; PMID 20233718, 22387311

Targets with no sign in the literature, counted as activated by default (11):
- IL2 (interleukin 2): ExTRI; PMID 7673240
- IL1B (interleukin 1 beta): ExTRI; PMID 10801783
- KRAS (KRas proto-oncogene, GTPase): ExTRI; PMID 9328843
- IL6 (interleukin 6): ExTRI; PMID 10748205, 20160059
- YBEY (ybeY metalloendoribonuclease): ExTRI; PMID 12502859
- CYP11A1 (cytochrome P450 family 11 subfamily A member 1): ExTRI; PMID 11864972
- MRGPRF (MAS related GPR family member F): ExTRI; PMID 12610155
- BIK (BCL2 interacting killer): ExTRI; PMID 19219069, 22084314
- HAMP (hepcidin antimicrobial peptide): ExTRI; PMID 16902156
- RHO (rhodopsin): ExTRI; PMID 15328344, 8939891
- IFNB1 (interferon beta 1): ExTRI; PMID 17652396
